MyD88 played a critical role in alveolar macrophage-mediated inflammatory response to CNTs
Cellular Toxicity and Immunological Effects of Carbon-based Nanomaterials. Xia Yuan, et al. Part Fibre Toxicol. 2019;16:18. PMC6460856, F3

MyD88 played a critical role in alveolar macrophage-mediated inflammatory response to CNTs. MyD88 mediated CNTs toxicity by linking IL-1R or TLR-dependent signaling and acted on downstream IRAKs and TRAFs, thus inducing proinflammatory NF-κB pathway. Also, MAPKs was involved in toxic response and MAPK inhibitors for p38 and JNK reduced levels of TNF-α and IL-1β. MyD88-specific inhibitory peptide blocked the production of TNF-α and IL-1β

Possible Homo sapiens genes, matched automatically to the figure's text: MYD88, TRAF6, IL1B
